BTRC
Organism: Homo sapiens
Modification: polyubiquitination
Protein name: F-box/WD repeat-containing protein 1A

Substrates and sites (the sources may list a subunit or partner of the modifying enzyme):
1. FOXP3: Lys356 [SIGNOR; PMID 27432879]
2. LPCAT1: Lys221 [SIGNOR; PMID 21068446]